Enzyme: cattleyene synthase
EC 4.2.3.225
Class: Lyases > Carbon-oxygen lyases > Acting on phosphates
Systematic name: geranylgeranyl-diphosphate diphosphate-lyase (cyclizing, cattleyene-forming)
Also called: CyS

[Reaction]
geranylgeranyl diphosphate = cattleyene + diphosphate

[Reactions in KEGG]
Geranylgeranyl diphosphate <=> Cattleyene + Diphosphate (R13300)

[Substrates]
geranylgeranyl diphosphate

[Products]
cattleyene; diphosphate

[Comment]
A diterpene synthase isolated from the bacterium Streptantibioticus cattleyicolor.

[Orthologs]
cattleyene synthease (K27619)

[History]
EC 4.2.3.225 created 2024

[References]
Rinkel J et al. Diterpene Biosynthesis in Actinomycetes: Studies on Cattleyene Synthase and Phomopsene Synthase. Angew Chem Int Ed Engl 58:9230-9233 (2019) PMID:31034729
Xing B et al. Crystal Structure Based Mutagenesis of Cattleyene Synthase Leads to the Generation of Rearranged Polycyclic Diterpenes. Angew Chem Int Ed Engl 61:e202209785 (2022) PMID:35819825
